Succinylation induces glucose metabolic reprogramming to maintain linear motility in boar sperm
Succinylation regulates boar sperm linear motility via reprogramming glucose metabolism. Qi Wang, et al. Commun Biol. 2025;8(NA). PMC12398606, F7

Succinylation of PKM2 reduces its enzymatic activity, inhibits the glycolysis pathway in sperm, and enhances enzymes activity involved in the NADPH-producing pentose phosphate pathway. The succinylation-mediated mitochondrial translocation of PKM2 in boar sperm increases mitochondrial permeability through interaction with VDAC3, thereby stimulating OXPHOS to generate ATP and sustain high linear sperm motility. Furthermore, Sirt5 modulates PKM2 succinylation levels through its desuccinylase activity to maintain an optimal equilibrium between glycolysis pathway and OXPHOS. G6PD Glucose-6-phosphate dehydrogenase, 6PGD 6-Phosphogluconate dehydrogenase, 6-PG: 6-Phosphogluconate, R-5-P Ribose-5-phosphate, NADPH Nicotinamide adenine dinucleotide phosphate (reduced form), F-6-P Fructose-6-phosphate, F-1,6-P Fructose-1,6-bisphosphate, HK Hexokinase, PFK Phosphofructokinase, LDH Lactate dehydrogenase, ETC Electron transport chain, Sirt5 sirtuin 5, OXPHOS oxidative phosphorylation, VDAC3 voltage-dependent anion Channel protein 3

Candidate Homo sapiens genes, from OCR of the figure and alias matching: G6PD, SIRT5, VDAC3
